Valproic Acid
Eumetazoa, Comparative Toxicogenomics Database, MeSH D014635

Effects on cell and tissue processes:
- Valproic Acid results in decreased eyelid development in camera-type eye, in Eye (PMID 29309796)
- Valproic Acid results in increased negative regulation of excitatory postsynaptic potential, in CA1 Region, Hippocampal (PMID 29309796)
- Valproic Acid results in increased negative regulation of neuronal action potential, in CA1 Region, Hippocampal (PMID 29309796)
- Valproic Acid inhibits the reaction [bicuculline methiodide results in increased positive regulation of neuronal action potential], in CA1 Region, Hippocampal (PMID 29309796)
